DYDC2: innate immunity interactions
Curated in InnateDB. Organism: Homo sapiens.

- EGR1 interacts with DYDC2 (physical association; DYDC2 dna). chromatin immunoprecipitation assay, prostate cancer cell line, PMID 19032775